RUVBL1
Organism: Homo sapiens

Complexes listed under this subunit:
1. RUVBL1 x3 [PDB; PDB:2c9o]
2. SRCAP, ACTR6, RUVBL2 x3, RUVBL1 x3 [PDB; PDB:6igm]
3. TTI1, TTI2, RUVBL2 x3, RUVBL1 x3, TELO2 [PDB; PDB:7ole]
4. HT_DM_Cluster108: DPCD, RUVBL2, RUVBL1 [Compleat; PMID 22036573]
5. ZNHIT1, VPS72, SRCAP, ACTR6, RUVBL2 x3, RUVBL1 x3 [PDB; PDB:9ca9]
6. R2SD co-chaperone complex: SPAG1, DNAAF2, RUVBL2 x6, RUVBL1 x6 [ComplexPortal; PMID 14755292, 29844425]
7. R2SP co-chaperone: SPAG1, PIH1D2, RUVBL2 x6, RUVBL1 x6 [ComplexPortal, SIGNOR; PMID 14755292, 31738558, 29844425]
8. RUVBL2 x3, RUVBL1 x3 [PDB, hu.MAP2; PDB:2xsz, PDB:7p6x, PDB:6qi9, PDB:6qi8, PDB:9emc, PDB:9ema, PDB:5oaf, PDB:7aho]
9. R2T co-chaperone complex: RPAP3, RUVBL2 x6, RUVBL1 x6 [ComplexPortal, PDB; PMID 14755292, 31738558, 29844425; PDB:6fo1]
10. PAQosome co-chaperone complex: ASDURF, PFDN6, URI1, POLR2E, DNAAF10, RPAP3, PDRG1, PIH1D1, UXT, PFDN2, RUVBL2, RUVBL1 [SIGNOR]
11. R2TP core co-chaperone: RPAP3, PIH1D1, RUVBL2 x6, RUVBL1 x6 [ComplexPortal, SIGNOR; PMID 14755292, 31738558, 29662061; PDB:6fo1]